Equation: ecdysone + hexadecanoyl-CoA = ecdysone hexadecanoate + CoA
Left side:
- ecdysone: CHEBI:16688; formula C27H44O6, charge 0; SMILES C[C@H]([C@H](O)CCC(C)(C)O)[C@H]1CC[C@@]2(O)C3=CC(=O)[C@@H]4C[C@@H](O)[C@@H](O)C[C@]4(C)[C@H]3CC[C@]12C
- hexadecanoyl-CoA [palmitoyl-CoA(4−)]: CHEBI:57379; formula C37H62N7O17P3S, charge -4; SMILES CCCCCCCCCCCCCCCC(=O)SCCNC(=O)CCNC(=O)[C@H](O)C(C)(C)COP(=O)([O-])OP(=O)([O-])OC[C@H]1O[C@@H](n2cnc3c(N)ncnc32)[C@H](O)[C@@H]1OP(=O)([O-])[O-]
Right side:
- ecdysone hexadecanoate [ecdysone palmitate]: CHEBI:17551; formula C43H74O7, charge 0; SMILES CCCCCCCCCCCCCCCC(=O)O[C@@H]1C[C@H]2C(=O)C=C3C(CC[C@]4(C)[C@@H]([C@H](C)[C@H](O)CCC(C)(C)O)CC[C@@]34O)[C@@]2(C)C[C@@H]1O
- CoA [coenzyme A(4−)]: CHEBI:57287; formula C21H32N7O16P3S, charge -4; SMILES CC(C)(COP(=O)([O-])OP(=O)([O-])OC[C@H]1O[C@@H](n2cnc3c(N)ncnc32)[C@H](O)[C@@H]1OP(=O)([O-])[O-])[C@@H](O)C(=O)NCCC(=O)NCCS
Reaction SMILES (left to right): [H][C@@]12C[C@@H](O)[C@@H](O)C[C@]1(C)[C@@]1([H])CC[C@@]3(C)[C@@](O)(CC[C@]3([H])[C@H](C)[C@H](O)CCC(C)(C)O)/C1=C/C2=O.CCCCCCCCCCCCCCCC(=O)SCCNC(=O)CCNC(=O)[C@H](O)C(C)(C)COP(=O)([O-])OP(=O)([O-])OC[C@H]1O[C@@H](N2C=NC3=C2N=CN=C3N)[C@H](O)[C@@H]1OP(=O)([O-])[O-]>>[H][C@@]12C[C@@H](OC(=O)CCCCCCCCCCCCCCC)[C@@H](O)C[C@]1(C)C1CC[C@]3(C)[C@@H]([C@H](C)[C@H](O)CCC(C)(C)O)CC[C@@]3(O)/C1=C/C2=O.CC(C)(COP(=O)([O-])OP(=O)([O-])OC[C@H]1O[C@@H](N2C=NC3=C2N=CN=C3N)[C@H](O)[C@@H]1OP(=O)([O-])[O-])[C@@H](O)C(=O)NCCC(=O)NCCS
Status: approved, chemically balanced.

Enzyme classification: EC 2.3.1.139, ecdysone O-acyltransferase
Gene Ontology function: GO:0004173 ecdysone O-acyltransferase activity
Cross-references: MetaCyc ECDYSONE-O-ACYLTRANSFERASE-RXN; KEGG R02375
Comment: Published in: Slinger, A.J. and Isaac, R.E. Acyl-CoA-ecdysone acyltransferase activity from the ovary of P. americana. Insect Biochem. 18 (1988) 779–784.
Rhea entry RHEA:15217.
